Organism: Rattus norvegicus
Assembly: Homotetramer

Components:
- Slc2a1 (Solute carrier family 2, facilitated glucose transporter member 1, UniProt P11167), 4 copies

Rhea reactions: RHEA:60376
Evidence: biological system reconstruction evidence based on orthology evidence used in manual assertion (ECO:0005544)
References: PMID 15449578

Complex: Glucose transporter complex 1
Complex Portal accession: CPX-3113
Also called: GLUT1 complex; GLUT1

Ubiquitously expressed, class I facilitative glucose transporter found in high levels in erythrocyes and endothelial cells of the brain. Critical regulator of glucose use, storage and the hormonal control of metabolism. May also transport dehydroascorbic acid (By similarity).

Properties: Tetrameric GLUTl is believed to comprise of two dimers of GLUTl (a pseudo-D2 symmetry). Conformationally active regions of each subunit are constrained, resulting in coupled isomerizations and an antiparallel arrangement of sugar binding sites (By similarity). Thus each dimer of the tetramer presents one influx and one efflux site and, when one subunit isomerizes from an efflux to an influx conformation, the second must isomerize from an influx to an efflux conformation and vice versa.

Gene Ontology: glucose binding (GO:0005536); glucose transmembrane transport (GO:1904659); glucose transporter complex (GO:1990350); D-glucose transmembrane transporter activity (GO:0055056)